HVCN1: pathway-derived functional interactions
Reactome functional interaction network. Organism: Homo sapiens.

- HVCN1 is acted on by [expression control] IRF4, POLR3A.